MNXR175253: 6-N-acyl-L-lysine amidohydrolase

Reaction: L-lysine (MNXM1364268) + Carboxylates (MNXM496984) = Acyl-L-Lysines (MNXM491064) + H2O (WATER)
Not balanced or not checked.
EC numbers: 3.5.1.17 (acyl-lysine deacylase)

The same reaction in each source database:
- ModelSEED rxn19052 (6-N-acyl-L-lysine amidohydrolase; ACYL-LYSINE-DEACYLASE-RXN.c; N6-acyl-L-lysine amidohydrolase; acyl-lysine deacylase; epsilon-lysine acylase): H2O + Acyl-L-Lysines = L-Lysine + Carboxylates
